Pathway: biotin biosynthesis
Organism: Thermosynechococcus vestitus (strain NIES-2133 / IAM M-273 / BP-1)

Class: Cofactor biosynthesis

Member: Putative 8-amino-7-oxononanoate synthase, gene bioF (tlr1331), UniProt Q8DJ97, EC 2.3.1.47
  6-carboxyhexanoyl-[ACP] + L-alanine + H(+) = (8S)-8-amino-7-oxononanoate + holo-[ACP] + CO2 [RHEA:42288]
  Cofactors: pyridoxal 5'-phosphate

Sub-pathway: biotin from 7,8-diaminononanoate
Step 2 of 2: Biotin synthase, gene bioB (tll0661), UniProt Q8DL38, EC 2.8.1.6
  (4R,5S)-dethiobiotin + (sulfur carrier)-SH + 2 reduced [2Fe-2S]-[ferredoxin] + 2 S-adenosyl-L-methionine = (sulfur carrier)-H + biotin + 2 5'-deoxyadenosine + 2 L-methionine + 2 oxidized [2Fe-2S]-[ferredoxin] [RHEA:22060]
  Cofactors: [4Fe-4S] cluster, [2Fe-2S] cluster
  Evidence for the pathway: by sequence model
